Organism: Homo sapiens

Components:
- EPOP (Elongin BC and Polycomb repressive complex 2-associated protein, UniProt A6NHQ4)
- EED (Polycomb protein EED, UniProt O75530)
- SUZ12 (Polycomb protein SUZ12, UniProt Q15022)
- EZH2 (Histone-lysine N-methyltransferase EZH2, UniProt Q15910)
- RBBP7 (Histone-binding protein RBBP7, UniProt Q16576)
- PHF19 (PHD finger protein 19, UniProt Q5T6S3)

EC: 2.1.1.356
Rhea reactions: RHEA:60292
PDB structures: 5H14, 5GSA, 5H15, 5H17, 5H19, 5H24, 5H25, 5WG6, 6LO2, 6U4Y, 7QJU
Evidence: biological system reconstruction evidence based on inference from background scientific knowledge used in manual assertion (ECO:0005547)
References: PMID 33514705, PMID 35800061

Complex: Polycomb repressive complex 2.1, EZH2-RBBP7-PCL3-EPOP variant
Complex Portal accession: CPX-2329
Also called: ESC/E(Z) complex

Histone-lysine N-methyltransferase which trimethylates Lys-10 (H3K9me3) and Lys-28 on histone H3 (H3K27me3) leading to transcriptional silencing of genes critical for development and stem cell differentiation. Also mediates mono and dimethylation of H3K27. PRC2 is preferably targeted to CpG islands in cells. EZH2, rather than EZH1, appears to be the main PRC2 methyltransferase and is responsible for the deposition of most H3K27me3 marks. EPOP acts as a bridge between the PRC2 complex and the elongin BC E3 ubiquitin ligase complexes. This interaction is required to fine-tune the transcriptional status of polycomb group target genes in embryonic stem cells by restricting excessive activity of the PRC2 complex.

Properties: The core of PRC2 is organized into an upper catalytic lobe comprised of EZH1/2, EED, and the C-terminus of SUZ12, and a lower regulatory lobe containing RBBP4/7 and the N-terminus of SUZ12.

Gene Ontology: negative regulation of transcription by RNA polymerase II (GO:0000122); nucleus (GO:0005634); heterochromatin formation (GO:0031507); ESC/E(Z) complex (GO:0035098); histone methyltransferase activity (H3-K27 specific) (GO:0046976)